Reactions and enzymes of one metabolic pathway
- phosphatidate phosphatase (EC 3.1.3.4) [Homo sapiens LPIN1, LPIN2, LPIN3, PLPP1, PLPP2, PLPP3, PLPP4, PLPP5; Mus musculus Lpin1, Lpin2, Lpin3, Plpp1, Plpp2, Plpp3, Plpp4, Plpp5; Saccharomyces cerevisiae S288C APP1, DPP1, LPP1, PAH1; Escherichia coli K-12 pgpB; Arabidopsis thaliana PAH1, PAH2]; phospholipase C (EC 3.1.4.3) [Homo sapiens SMPD1, PHOSPHO1, SGMS1, SGMS2; Mus musculus Smpd1, Phospho1, Sgms1, Sgms2; Arabidopsis thaliana NPC4, NPC5]: a 1,2-diacylglycerol 3-phosphate + H2O = a 1,2-diacyl-sn-glycerol + phosphate
   note: following after R09644 (ec 3.1.3.81); natural substrates, generic
   ids: KEGG R02239; MetaCyc PHOSPHATIDATE-PHOSPHATASE-RXN; BRENDA BR15942,BS446013
- glycerol-3-phosphate 1-O-acyltransferase (EC 2.3.1.15) [Homo sapiens GPAM, GPAT2, GPAT3, GPAT4; Mus musculus Gpam, Gpat2, Gpat3, Gpat4; Saccharomyces cerevisiae S288C SCT1, GPT2; Escherichia coli K-12 plsB, plsY; Arabidopsis thaliana GPAT1, GPAT2, GPAT3, GPAT5, GPAT7, GPAT8, GPAT9, ATS1]: an acyl-CoA + sn-glycerol 3-phosphate = CoA + a 1-acyl-sn-glycerol 3-phosphate
   note: natural substrates, generic
   ids: KEGG R00851; MetaCyc RXN-1381; BRENDA BR44007
- diacylglycerol O-acyltransferase (EC 2.3.1.20) [Homo sapiens AWAT2, DGAT1, DGAT2, TMEM68, MOGAT2, MOGAT3; Mus musculus Awat2, Dgat1, Dgat2, Tmem68, Mogat2; Saccharomyces cerevisiae S288C DGA1; Arabidopsis thaliana DGAT1, DGAT2, DGAT3, WSD10, WSD11, WSD1, WSD2, WSD3, WSD4, WSD5, WSD6, WSD7]; 2-acylglycerol O-acyltransferase (EC 2.3.1.22) [Homo sapiens TMEM68, LPGAT1, MOGAT1, MOGAT2, MOGAT3; Mus musculus Tmem68, Lpgat1, Mogat1, Mogat2; Saccharomyces cerevisiae S288C DGA1]: acyl-CoA + 1,2-diacyl-sn-glycerol = CoA + triacylglycerol
   note: natural substrates
   ids: KEGG R02251; MetaCyc DIACYLGLYCEROL-O-ACYLTRANSFERASE-RXN; SABIO-RK 2221; BRENDA BR44019
- 1-acylglycerol-3-phosphate O-acyltransferase (EC 2.3.1.51) [Homo sapiens ABHD5, GPAT2, GPAT3, LCLAT1, MBOAT2, LPCAT1, LPCAT2, AGPAT1, AGPAT2, AGPAT3, AGPAT4, AGPAT5; Mus musculus Abhd5, Gpat2, Gpat3, Lclat1, Lpcat1, Lpcat2, Agpat1, Agpat2, Agpat3, Agpat4, Agpat5, Pnpla3; Saccharomyces cerevisiae S288C ALE1, ICT1, LOA1, SLC1; Escherichia coli K-12 plsC, yihG; Arabidopsis thaliana At4g24160, LPAT1, LPAT2, LPAT3, LPAT4, LPAT5, LPEAT1]: acyl-CoA + 1-acyl-sn-glycerol 3-phosphate = CoA + 1,2-diacyl-sn-glycerol 3-phosphate
   note: natural substrates, generic
   ids: KEGG R02241; MetaCyc RXN-1623; BRENDA BR44053
- diacylglycerol kinase (CTP) (EC 2.7.1.174) [Saccharomyces cerevisiae S288C DGK1]: CTP + 1,2-diacyl-sn-glycerol = CDP + 1,2-diacyl-sn-glycerol 3-phosphate
   note: natural substrates, generic
   ids: MetaCyc RXN-12959; BRENDA BR49008
-  (EC 2.3.1): 1,2-diacyl-sn-glycerol = triacyl-sn-glycerol + 2-acylglycerol
   note: natural substrates, generic
   ids: MetaCyc RXN-12383
- phospholipid:diacylglycerol acyltransferase (EC 2.3.1.158) [Saccharomyces cerevisiae S288C LRO1; Arabidopsis thaliana PDAT1, PDAT2]: phosphatidylcholine + 1,2-diacylglycerol = 2-lysophosphatidylcholine + triacylglycerol
   note: natural substrates, generic
   ids: MetaCyc RXN-1641; BRENDA BS398117
Gene names in square brackets are Swiss-Prot proteins with that EC number.

Pathway: diacylglycerol and triacylglycerol biosynthesis (MetaCyc pathway; reactions matched in BKMS-react)